Organism: Escherichia coli (strain SE11)

Member: Acyl carrier protein, gene acpP (ECSE_1158), UniProt B6I9H1
  Location: Cytoplasm
  Function: Carrier of the growing fatty acid chain in fatty acid biosynthesis.
  Evidence for the pathway: by sequence model
Member: 3-hydroxydecanoyl-[acyl-carrier-protein] dehydratase, gene fabA (ECSE_1015), UniProt B6I928, EC 4.2.1.59, 5.3.3.14
  a (3R)-hydroxyacyl-[ACP] = a (2E)-enoyl-[ACP] + H2O [RHEA:13097]
  (3R)-hydroxydecanoyl-[ACP] = (2E)-decenoyl-[ACP] + H2O [RHEA:41860]
  (2E)-decenoyl-[ACP] = (3Z)-decenoyl-[ACP] [RHEA:23568]
  Location: Cytoplasm
  Evidence for the pathway: by sequence model

Pathway: fatty acid biosynthesis (lipid metabolism) in Escherichia coli (strain SE11).
